Curated chemical-gene interactions, Comparative Toxicogenomics Database (part 12 of 12)
Organism: Rattus norvegicus

- [[bisphenol A co-treated with Streptozocin] affects testosterone biosynthetic process] which results in decreased abundance of the compound, in Serum (PMID 35187753)
- bisphenol A diglycidyl ether inhibits the reaction [eicosapentaenoic acid ethyl ester inhibits the reaction [[Methotrexate affects testosterone biosynthetic process] which results in decreased abundance of the compound]], in Serum (PMID 37450014)
- [bisphenol AF affects testosterone biosynthetic process] which results in decreased abundance of the compound, in Serum (PMID 35605789)
- [bisphenol AF affects testosterone biosynthetic process] which results in decreased abundance of the compound, in Plasma (PMID 39938710)
- [bisphenol B affects testosterone biosynthetic process] which results in decreased abundance of the compound, in Serum (PMID 33940105)
- [bisphenol F affects testosterone biosynthetic process] which results in decreased abundance of the compound, in Plasma (PMID 37601897)
- [bisphenol S affects testosterone biosynthetic process] which results in decreased abundance of the compound, in Serum (PMID 37357847)
- [butylbenzyl phthalate affects testosterone biosynthetic process] which results in decreased abundance of the compound, in Fetus, Testis (PMID 33983380)
- [[cadmium acetate results in increased abundance of Cadmium] which affects testosterone biosynthetic process] which results in decreased abundance of the compound, in Serum (PMID 33404196)
- [Cadmium affects testosterone biosynthetic process] which results in decreased abundance of the compound, in Serum (PMID 33453244)
- [Cadmium affects testosterone biosynthetic process] which results in decreased abundance of the compound, in Testis (PMID 33372294)
- [Cadmium Chloride results in decreased testosterone biosynthetic process] which results in decreased abundance of the compound, in Testis (PMID 37967787)
- [[Cadmium Chloride results in increased abundance of Cadmium] which affects testosterone biosynthetic process] which affects the abundance of the compound, in Serum (PMID 31654709)
- [[Cadmium Chloride results in increased abundance of Cadmium] which affects testosterone biosynthetic process] which results in decreased abundance of the compound, in Serum (PMID 26935153, 29527696, 36356678)
- [[Cadmium Chloride results in increased abundance of Cadmium] which results in decreased testosterone biosynthetic process] which results in decreased abundance of the compound, in Serum (PMID 32781062)
- Caffeine inhibits the reaction [[Cadmium affects testosterone biosynthetic process] which results in decreased abundance of the compound], in Testis (PMID 33372294)
- [carbendazim affects testosterone biosynthetic process] which results in decreased abundance of the compound, in Serum (PMID 33965443)
- Carnitine inhibits the reaction [[Atrazine affects testosterone biosynthetic process] which results in decreased abundance of the compound], in Serum (PMID 29710542)
- Carnitine inhibits the reaction [[carbendazim affects testosterone biosynthetic process] which results in decreased abundance of the compound], in Serum (PMID 33965443)
- carvacrol affects the reaction [[Streptozocin affects testosterone biosynthetic process] which results in decreased abundance of the compound], in Serum (PMID 32153207)
- [Chlorodiphenyl (54% Chlorine) affects testosterone biosynthetic process] which results in decreased abundance of the compound, in Serum (PMID 35822628)
- [Chlorpyrifos affects testosterone biosynthetic process] which results in decreased abundance of the compound, in Serum (PMID 34060014, 34678318)
- [chromium hexavalent ion affects testosterone biosynthetic process] which results in decreased abundance of the compound, in Serum (PMID 32679048)
- [Cisplatin affects testosterone biosynthetic process] which results in decreased abundance of the compound, in Body Regions (PMID 32565124)
- [Cisplatin affects testosterone biosynthetic process] which results in decreased abundance of the compound, in Serum (PMID 33757793, 34047436, 36122812)
- [Colforsin affects testosterone biosynthetic process] which results in increased abundance of the compound, in Plasma (PMID 37551828)
- Curcumin inhibits the reaction [[Lamotrigine affects testosterone biosynthetic process] which results in increased abundance of the compound], in Serum (PMID 38050455)
- [cyhalothrin affects testosterone biosynthetic process] which results in decreased abundance of the compound, in Serum (PMID 30029170)
- [cypermethrin affects testosterone biosynthetic process] which results in decreased abundance of the compound, in Plasma (PMID 34794910)
- [[cypermethrin co-treated with decamethrin co-treated with fenvalerate co-treated with cyhalothrin co-treated with Allethrins] affects testosterone biosynthetic process] which results in decreased abundance of the compound, in Serum (PMID 34896426)
- [D-Aspartic Acid affects testosterone biosynthetic process] which affects the abundance of the compound, in Epididymis (PMID 26044185)
- [D-Aspartic Acid affects testosterone biosynthetic process] which results in increased abundance of the compound, in Serum (PMID 24439162, 26044185)
- [D-Aspartic Acid affects testosterone biosynthetic process] which results in increased abundance of the compound, in Testis (PMID 24439162, 24713504)
- [D-Aspartic Acid affects testosterone biosynthetic process] which results in increased abundance of the compound, in Leydig Cells (PMID 24713504)
- [Dehydroepiandrosterone affects testosterone biosynthetic process] which results in increased abundance of the compound, in Serum (PMID 39332622)
- [Dexamethasone affects testosterone biosynthetic process] which results in decreased abundance of the compound, in Fetus, Testis (PMID 33983380)
- [Dibutyl Phthalate affects testosterone biosynthetic process] which results in decreased abundance of the compound, in Fetus, Serum (PMID 32525071)
- [Dibutyl Phthalate affects testosterone biosynthetic process] which results in decreased abundance of the compound, in Fetus, Testis (PMID 33983380)
- [Dibutyl Phthalate affects testosterone biosynthetic process] which results in decreased abundance of the compound, in Serum (PMID 35690178)
- [Dibutyl Phthalate affects testosterone biosynthetic process] which results in decreased abundance of the compound, in Testis (PMID 24753613)
- [dicyclohexyl phthalate affects testosterone biosynthetic process] which results in decreased abundance of the compound, in Fetus, Testis (PMID 33983380)
- [dicyclohexyl phthalate affects testosterone biosynthetic process] which results in decreased abundance of the compound, in Fetus (PMID 26907321)
- [Dietary Fats affects testosterone biosynthetic process] which results in increased abundance of the compound, in Serum (PMID 39265715)
- [Diethylhexyl Phthalate affects testosterone biosynthetic process] which results in decreased abundance of the compound, in Fetus, Testis (PMID 33983380)
- [Diethylhexyl Phthalate affects testosterone biosynthetic process] which results in decreased abundance of the compound, in Serum (PMID 25882133, 30186573, 34197824)
- [Diethylhexyl Phthalate affects testosterone biosynthetic process] which results in decreased abundance of the compound, in Plasma (PMID 29774754)
- [[diethyl phthalate co-treated with diisobutyl phthalate] affects testosterone biosynthetic process] which results in decreased abundance of the compound, in Fetus, Testis (PMID 33983380)
- [difenoconazole affects testosterone biosynthetic process] which results in decreased abundance of the compound, in Serum (PMID 34519103)
- [diheptyl phthalate affects testosterone biosynthetic process] which results in decreased abundance of the compound, in Fetus, Testis (PMID 33983380)
- [diisobutyl phthalate affects testosterone biosynthetic process] which results in decreased abundance of the compound, in Fetus, Testis (PMID 33983380)
- [diisodecyl phthalate affects testosterone biosynthetic process] which results in decreased abundance of the compound, in Serum (PMID 32387388)
- [diisononyl phthalate affects testosterone biosynthetic process] which results in decreased abundance of the compound, in Fetus, Testis (PMID 33983380)
- [diisononyl phthalate affects testosterone biosynthetic process] which results in decreased abundance of the compound, in Testis (PMID 36921846)
- [di-n-hexyl phthalate affects testosterone biosynthetic process] which affects the abundance of the compound, in Serum (PMID 32693021)
- [di-n-hexyl phthalate affects testosterone biosynthetic process] which results in decreased abundance of the compound, in Fetus, Testis (PMID 33983380)
- [di-n-pentyl phthalate affects testosterone biosynthetic process] which results in decreased abundance of the compound, in Fetus, Testis (PMID 33983380)
- [Doxorubicin affects testosterone biosynthetic process] which results in decreased abundance of the compound, in Serum (PMID 32394736)
- eicosapentaenoic acid ethyl ester inhibits the reaction [[Methotrexate affects testosterone biosynthetic process] which results in decreased abundance of the compound], in Serum (PMID 37450014)
- [ethylene dimethanesulfonate affects testosterone biosynthetic process] which results in decreased abundance of the compound, in Plasma (PMID 24753613)
- [Eugenol results in decreased testosterone biosynthetic process] which results in decreased abundance of the compound, in Testis, Serum (PMID 36007673)
- Fatty Acids, Omega-3 inhibits the reaction [[tributyltin affects testosterone biosynthetic process] which results in decreased abundance of the compound], in Serum (PMID 32783468)
- [[fenvalerate co-treated with Allethrins co-treated with cypermethrin co-treated with decamethrin co-treated with cyhalothrin] affects testosterone biosynthetic process] which results in decreased abundance of the compound, in Serum (PMID 36053783)
- Finasteride inhibits the reaction [[Dietary Fats affects testosterone biosynthetic process] which results in increased abundance of the compound], in Serum (PMID 39265715)
- Finasteride inhibits the reaction [[Galactose affects testosterone biosynthetic process] which results in increased abundance of the compound], in Serum (PMID 39265715)
- fisetin inhibits the reaction [[Arsenic affects testosterone biosynthetic process] which results in decreased abundance of the compound], in Plasma (PMID 36813806)
- Flavonoids inhibits the reaction [[Streptozocin affects testosterone biosynthetic process] which results in decreased abundance of the compound], in Serum (PMID 31696645)
- [fluorene-9-bisphenol affects testosterone biosynthetic process] which results in decreased abundance of the compound, in Serum (PMID 35764126)
- Fluvastatin inhibits the reaction [[bisphenol A affects testosterone biosynthetic process] which results in decreased abundance of the compound], in Serum (PMID 35465754)
- Fluvastatin promotes the reaction [taxifolin inhibits the reaction [[bisphenol A affects testosterone biosynthetic process] which results in decreased abundance of the compound]], in Serum (PMID 35465754)
- Folic Acid inhibits the reaction [[acetamiprid affects testosterone biosynthetic process] which results in decreased abundance of the compound], in Serum (PMID 35124148)
- [furan affects testosterone biosynthetic process] which results in decreased abundance of the compound, in Serum (PMID 32758512)
- [furan affects testosterone biosynthetic process] which results in decreased abundance of the compound, in Plasma (PMID 32174189)
- [Galactose affects testosterone biosynthetic process] which results in increased abundance of the compound, in Serum (PMID 39265715)
- Gallic Acid inhibits the reaction [[Zearalenone affects testosterone biosynthetic process] which results in decreased abundance of the compound], in Serum (PMID 34723416)
- [[Genistein co-treated with Diethylhexyl Phthalate] affects testosterone biosynthetic process] which results in increased abundance of the compound, in Serum (PMID 23959011)
- [Grape Seed Extract affects testosterone biosynthetic process] which results in increased abundance of the compound, in Serum (PMID 26935153)
- Grape Seed Extract inhibits the reaction [[[Cadmium Chloride results in increased abundance of Cadmium] which affects testosterone biosynthetic process] which results in decreased abundance of the compound], in Serum (PMID 26935153)
- [imidacloprid affects testosterone biosynthetic process] which results in decreased abundance of the compound, in Serum (PMID 34171690)
- Indomethacin inhibits the reaction [[Vanadates affects testosterone biosynthetic process] which results in decreased abundance of the compound], in Serum (PMID 34431458)
- [iprodione affects testosterone biosynthetic process] which results in decreased abundance of the compound, in Serum (PMID 34060014)
- [[iprodione co-treated with Chlorpyrifos] affects testosterone biosynthetic process] which results in decreased abundance of the compound, in Serum (PMID 34060014)
- Isoflavones inhibits the reaction [[Diethylhexyl Phthalate affects testosterone biosynthetic process] which results in decreased abundance of the compound], in Serum (PMID 34197824)
- [Ketamine affects testosterone biosynthetic process] which results in decreased abundance of the compound, in Serum (PMID 32153215)
- [Lamotrigine affects testosterone biosynthetic process] which results in increased abundance of the compound, in Serum (PMID 38050455)
- [Letrozole affects testosterone biosynthetic process] which results in increased abundance of the compound, in Plasma (PMID 33359182)
- [Letrozole affects testosterone biosynthetic process] which results in increased abundance of the compound, in Serum (PMID 33491863, 39032681)
- [Linuron affects testosterone biosynthetic process] which results in decreased abundance of the compound, in Fetus, Testis (PMID 33983380)
- Matrines inhibits the reaction [[Permethrin affects testosterone biosynthetic process] which results in decreased abundance of the compound], in Serum (PMID 31621018)
- [Mercuric Chloride affects testosterone biosynthetic process] which results in decreased abundance of the compound, in Serum (PMID 32134168, 33460233)
- [Methotrexate affects testosterone biosynthetic process] which results in decreased abundance of the compound, in Serum (PMID 32666843, 34340576, 37450014)
- [[Methotrexate co-treated with agomelatine] affects testosterone biosynthetic process] which results in increased abundance of the compound, in Serum (PMID 31975554)
- [Methylphenidate results in decreased testosterone biosynthetic process] which results in decreased abundance of the compound, in Testis (PMID 17105903)
- Muscimol inhibits the reaction [[Diethylhexyl Phthalate affects testosterone biosynthetic process] which results in decreased abundance of the compound], in Plasma (PMID 29774754)
- Nicorandil inhibits the reaction [[Methotrexate affects testosterone biosynthetic process] which results in decreased abundance of the compound], in Serum (PMID 32666843)
- [Nicotine results in decreased testosterone biosynthetic process] which results in decreased abundance of the compound, in Serum (PMID 31846720)
- [Nicotine results in increased testosterone biosynthetic process] which results in increased abundance of the compound, in Serum (PMID 30959089)
- [Nicotine results in increased testosterone biosynthetic process] which results in increased abundance of the compound, in Fetus, Serum (PMID 30959089)
- [Nitrofurazone affects testosterone biosynthetic process] which results in decreased abundance of the compound, in Serum (PMID 32418910)
- nobiletin inhibits the reaction [[nonylphenol affects testosterone biosynthetic process] which results in decreased abundance of the compound], in Plasma (PMID 32815738)
- [nonylphenol affects testosterone biosynthetic process] which results in decreased abundance of the compound, in Plasma (PMID 32815738)
- [Paraquat affects testosterone biosynthetic process] which results in decreased abundance of the compound, in Serum (PMID 31610511)
- [Paraquat affects testosterone biosynthetic process] which results in decreased abundance of the compound, in Plasma (PMID 39179512)
- p-coumaric acid inhibits the reaction [[bisphenol A affects testosterone biosynthetic process] which results in decreased abundance of the compound], in Serum (PMID 38513920)
- [perfluorododecanoic acid affects testosterone biosynthetic process] which results in decreased abundance of the compound, in Serum (PMID 33774092)
- [perfluoro-n-heptanoic acid affects testosterone biosynthetic process] which results in decreased abundance of the compound, in Serum (PMID 33220336)
- [perfluorotetradecanoic acid affects testosterone biosynthetic process] which results in decreased abundance of the compound, in Serum (PMID 37269911)
- [perfluorotridecanoic acid affects testosterone biosynthetic process] which results in decreased abundance of the compound, in Serum (PMID 33683001)
- [perfluoroundecanoic acid affects testosterone biosynthetic process] which results in increased abundance of the compound, in Serum (PMID 35143807)
- [Permethrin affects testosterone biosynthetic process] which results in decreased abundance of the compound, in Serum (PMID 31621018)
- [[Pesticides co-treated with Dichlorodiphenyl Dichloroethylene co-treated with Phthalic Acids] affects testosterone biosynthetic process] which results in decreased abundance of the compound, in Fetus (PMID 34000504)
- Plant Extracts inhibits the reaction [[Thiamethoxam affects testosterone biosynthetic process] which results in decreased abundance of the compound], in Serum (PMID 34181816)
- Plant Preparations inhibits the reaction [[Diethylhexyl Phthalate affects testosterone biosynthetic process] which results in decreased abundance of the compound], in Serum (PMID 34197824)
- [prochloraz affects testosterone biosynthetic process] which results in decreased abundance of the compound, in Fetus, Testis (PMID 33983380)
- [prochloraz affects testosterone biosynthetic process] which results in decreased abundance of the compound, in Plasma (PMID 37551828)
- protocatechuic acid inhibits the reaction [[furan affects testosterone biosynthetic process] which results in decreased abundance of the compound], in Serum (PMID 32758512)
- puerarin inhibits the reaction [[[cadmium acetate results in increased abundance of Cadmium] which affects testosterone biosynthetic process] which results in decreased abundance of the compound], in Serum (PMID 33404196)
- [Pyrethrins affects testosterone biosynthetic process] which results in decreased abundance of the compound, in Serum (PMID 34896426, 36053783)
- pyrrolidine dithiocarbamic acid inhibits the reaction [[Methotrexate affects testosterone biosynthetic process] which results in decreased abundance of the compound], in Serum (PMID 34340576)
- [Quercetin affects testosterone biosynthetic process] which results in increased abundance of the compound, in Serum (PMID 25882133)
- Quercetin inhibits the reaction [[Atrazine affects testosterone biosynthetic process] which results in decreased abundance of the compound], in Serum (PMID 29710542)
- Quercetin inhibits the reaction [[Diethylhexyl Phthalate affects testosterone biosynthetic process] which results in decreased abundance of the compound], in Serum (PMID 25882133)
- Rivaroxaban inhibits the reaction [[Cisplatin affects testosterone biosynthetic process] which results in decreased abundance of the compound], in Serum (PMID 36122812)
- Roflumilast inhibits the reaction [[Cisplatin affects testosterone biosynthetic process] which results in decreased abundance of the compound], in Serum (PMID 33757793)
- royal jelly inhibits the reaction [[[Cadmium Chloride results in increased abundance of Cadmium] which affects testosterone biosynthetic process] which results in decreased abundance of the compound], in Serum (PMID 29527696)
- [Saccharin affects testosterone biosynthetic process] which results in increased abundance of the compound, in Serum (PMID 39032681)
- Saccharin promotes the reaction [[Letrozole affects testosterone biosynthetic process] which results in increased abundance of the compound], in Serum (PMID 39032681)
- [Selenium co-treated with retinol acetate co-treated with Ascorbic Acid co-treated with alpha-Tocopherol] inhibits the reaction [[Cadmium affects testosterone biosynthetic process] which results in decreased abundance of the compound], in Testis (PMID 33372294)
- Sitagliptin Phosphate inhibits the reaction [[Cadmium affects testosterone biosynthetic process] which results in decreased abundance of the compound], in Serum (PMID 33453244)
- [[sodium arsenite results in increased abundance of Arsenic] which affects testosterone biosynthetic process] which results in increased abundance of the compound, in Serum (PMID 33127376)
- [Sodium Benzoate affects testosterone biosynthetic process] which results in decreased abundance of the compound, in Plasma (PMID 32911041)
- [Sodium Selenite co-treated with coenzyme Q10] inhibits the reaction [[Cadmium Chloride results in decreased testosterone biosynthetic process] which results in decreased abundance of the compound], in Testis (PMID 37967787)
- Spironolactone inhibits the reaction [[Letrozole affects testosterone biosynthetic process] which results in increased abundance of the compound], in Plasma (PMID 33359182)
- [Streptozocin affects testosterone biosynthetic process] which results in decreased abundance of the compound, in Serum (PMID 31696645, 32153207, 32233808)
- [systhane affects testosterone biosynthetic process] which results in decreased abundance of the compound, in Testis (PMID 32268158)
- [systhane affects testosterone biosynthetic process] which results in decreased abundance of the compound, in Serum (PMID 32268158)
- [[Tartrazine analog co-treated with Erythrosine] affects testosterone biosynthetic process] which results in increased abundance of the compound, in Serum (PMID 33565293)
- taxifolin inhibits the reaction [[bisphenol A affects testosterone biosynthetic process] which results in decreased abundance of the compound], in Serum (PMID 35465754)
- taxifolin inhibits the reaction [[Dibutyl Phthalate affects testosterone biosynthetic process] which results in decreased abundance of the compound], in Fetus, Serum (PMID 32525071)
- taxifolin inhibits the reaction [[Diethylhexyl Phthalate affects testosterone biosynthetic process] which results in decreased abundance of the compound], in Serum (PMID 36198370)
- taxifolin promotes the reaction [Fluvastatin inhibits the reaction [[bisphenol A affects testosterone biosynthetic process] which results in decreased abundance of the compound]], in Serum (PMID 35465754)
- [the compound Propionate affects testosterone biosynthetic process] which results in increased abundance of the compound, in Serum (PMID 20521886)
- the compound Propionate inhibits the reaction [[Vanadium affects testosterone biosynthetic process] which results in decreased abundance of the compound], in Serum (PMID 20521886)
- [Tetrachlorodibenzodioxin affects testosterone biosynthetic process] which results in decreased abundance of the compound, in Serum (PMID 32031418)
- [Thiamethoxam affects testosterone biosynthetic process] which results in decreased abundance of the compound, in Serum (PMID 34181816)
- Thymol inhibits the reaction [[imidacloprid affects testosterone biosynthetic process] which results in decreased abundance of the compound], in Serum (PMID 34171690)
- thymoquinone inhibits the reaction [[Doxorubicin affects testosterone biosynthetic process] which results in decreased abundance of the compound], in Serum (PMID 32394736)
- tranilast inhibits the reaction [[Cisplatin affects testosterone biosynthetic process] which results in decreased abundance of the compound], in Serum (PMID 34047436)
- [tributyltin affects testosterone biosynthetic process] which results in decreased abundance of the compound, in Serum (PMID 32783468, 35430282)
- [tributyltin affects testosterone biosynthetic process] which results in decreased abundance of the compound, in Leydig Cells, Cells, Cultured (PMID 35430282)
- [tributyltin affects testosterone biosynthetic process] which results in increased abundance of the compound, in Serum (PMID 34902535)
- [Vanadates affects testosterone biosynthetic process] which results in decreased abundance of the compound, in Serum (PMID 34431458)
- [Vanadium affects testosterone biosynthetic process] which results in decreased abundance of the compound, in Serum (PMID 20521886)
- wogonin inhibits the reaction [[[Cadmium Chloride results in increased abundance of Cadmium] which results in decreased testosterone biosynthetic process] which results in decreased abundance of the compound], in Serum (PMID 32781062)
- [Xylenes affects testosterone biosynthetic process] which results in decreased abundance of the compound, in Serum (PMID 33662507)
- [Zearalenone affects testosterone biosynthetic process] which results in decreased abundance of the compound, in Serum (PMID 34723416)
- [Ziram results in decreased testosterone biosynthetic process] which results in decreased abundance of the compound, in Serum (PMID 30422632)
- [2,2',4,4'-tetrabromodiphenyl ether affects testosterone secretion] which results in increased secretion of the compound, in Leydig Cells, Cells, Cultured (PMID 33581290)
- 4-phenylbutyric acid inhibits the reaction [[Chlormequat affects testosterone secretion] which results in decreased abundance of the compound], in Leydig Cells, Cells, Cultured (PMID 34958886)
- [alpha-Chlorohydrin affects testosterone secretion] which results in decreased secretion of the compound, in Serum (PMID 35063618)
- [bisphenol S results in decreased testosterone secretion] which results in decreased secretion of the compound, in Leydig Cells (PMID 37357847)
- [Chlormequat affects testosterone secretion] which results in decreased abundance of the compound, in Leydig Cells, Cells, Cultured (PMID 34958886)
- [cyhalothrin affects testosterone secretion] which results in decreased secretion of the compound, in Leydig Cells (PMID 30029170)
- [D-Aspartic Acid affects testosterone secretion] which results in increased abundance of the compound, in Serum (PMID 24713504)
- [fluorene-9-bisphenol affects testosterone secretion] which results in decreased secretion of the compound, in Leydig Cells, Cells, Cultured (PMID 35764126)
- [Fulvestrant affects testosterone secretion] which results in increased secretion of the compound, in Leydig Cells, Cells, Cultured (PMID 35764126)
- Fulvestrant inhibits the reaction [[bisphenol S results in decreased testosterone secretion] which results in decreased secretion of the compound], in Leydig Cells (PMID 37357847)
- [Genistein affects testosterone secretion] which results in decreased abundance of the compound, in Fetus, Serum (PMID 35722060)
- [Luteolin affects testosterone secretion] which results in increased secretion of the compound, in Leydig Cells, Cell Line, Tumor (PMID 31201582)
- N-(2-(4-bromocinnamylamino)ethyl)-5-isoquinolinesulfonamide inhibits the reaction [[2,2',4,4'-tetrabromodiphenyl ether affects testosterone secretion] which results in increased secretion of the compound], in Leydig Cells, Cells, Cultured (PMID 33581290)
- [perfluoroundecanoic acid affects testosterone secretion] which results in decreased secretion of the compound, in Leydig Cells, Cells, Cultured (PMID 35143807)
- [[sodium arsenite co-treated with Lipopolysaccharides] affects testosterone secretion] which results in decreased abundance of the compound, in Plasma (PMID 33766721)
- [Sodium Benzoate results in decreased testosterone secretion] which results in decreased secretion of the compound, in Serum (PMID 39106537)
- [trestolone affects testosterone secretion] which results in increased secretion of the compound, in Leydig Cells, Cells, Cultured (PMID 35764126)
- Vitamin E inhibits the reaction [[bisphenol S results in decreased testosterone secretion] which results in decreased secretion of the compound], in Leydig Cells (PMID 37357847)
- [Zinc Sulfate results in increased abundance of Zinc] inhibits the reaction [[Sodium Benzoate results in decreased testosterone secretion] which results in decreased secretion of the compound], in Serum (PMID 39106537)
- cinnamaldehyde inhibits the reaction [the compound results in increased urate biosynthetic process], in Serum (PMID 32628957)
- the compound results in increased urate biosynthetic process, in Serum (PMID 32628957)

Compound: Testosterone (MeSH D013739)
